EC 1.17.4.2: ribonucleoside-triphosphate reductase (BRENDA) (part 1 of 3)
Reaction: 2'-deoxyribonucleoside triphosphate + thioredoxin disulfide + H2O = ribonucleoside triphosphate + thioredoxin
Class: Oxidoreductases > Acting on CH or CH2 groups > With a disulfide as acceptor
Synonyms: 2'-deoxyribonucleoside-triphosphate:oxidized-thioredoxin 2'-oxidoreductase, adenosylcobalamin-dependent ribonucleoside-triphosphate reductase, class II ribonucleotide reductase, class II RNR, class III RNR, More, nucleoside triphosphate reductase, ribonucleoside triphosphate reductase, ribonucleotide diphosphate reductase, ribonucleotide reductase, RNR, RNR class Ia, RNR2, RTPR
BRENDA pathways: purine metabolism; pyrimidine metabolism
KEGG pathways: Purine metabolism; Pyrimidine metabolism
MetaCyc pathways: adenosine deoxyribonucleotides de novo biosynthesis I; adenosine deoxyribonucleotides de novo biosynthesis II; guanosine deoxyribonucleotides de novo biosynthesis I; guanosine deoxyribonucleotides de novo biosynthesis II; pyrimidine deoxyribonucleotides biosynthesis from CTP; pyrimidine deoxyribonucleotides de novo biosynthesis I; pyrimidine deoxyribonucleotides de novo biosynthesis III; pyrimidine deoxyribonucleotides de novo biosynthesis IV; superpathway of pyrimidine deoxyribonucleotides de novo biosynthesis (E. coli)

Bakley, R.L. Cobamides and ribonucleotide reduction. I. Cobamide stimulation of ribonucleotide reduction in extracts of Lactobacillus leichmannii (1965), J. Biol. Chem., 240, 2173-2180.
Organisms: Lactobacillus leichmannii
Protein: mutant of strain ATCC 4797, produced during many years of transfers on litmus milk
Natural substrates and products: ribonucleoside triphosphate + reduced thioredoxin + H2O <=> 2'-deoxyribonucleoside triphosphate + oxidized thioredoxin + H2O
Substrates and products: CTP + reduced thioredoxin -> dCTP + oxidized thioredoxin + H2O; ribonucleoside triphosphate + reduced thioredoxin <=> 2'-deoxyribonucleoside triphosphate + oxidized thioredoxin + H2O
Activators (+): 2',5'-dideoxyadenosylcobalamin anilide; 2-mercaptoethanol; 5'-deoxyadenosylcobalamin; 5'-deoxyadenosylcobalamin anilide; 5'-deoxyuridylcobalamin; cobinamide; cyanocobalamin; cyanocobalamin anilide; cyanocobalamin dibasic acid; cyanocobalamin ethylamide; cyanocobalamin monobasic acid; ethyl cobalamin; hydroxocobalamin; hydroxocobalamin methylamide; methyl cobalamin

Goulian, M.; Beck, W.S.; J. Biol. Chem. 241, 4233-4242 (1966) Purification and properties of cobamide-dependent ribonucleotide reductase from Lactobacillus leichmannii
Organisms: Lactobacillus leichmannii
Natural substrates and products: ribonucleoside triphosphate + reduced thioredoxin + H2O <=> 2'-deoxyribonucleoside triphosphate + oxidized thioredoxin + H2O (physiological hydrogen donor is unknown)
Substrates and products: ADP + reduced thioredoxin -> dADP + oxidized thioredoxin + H2O (most active diphosphate substrate); ATP + reduced thioredoxin -> dATP + oxidized thioredoxin + H2O; CDP + reduced thioredoxin -> dCDP + oxidized thioredoxin + H2O (poorly reduced); CMP + reduced thioredoxin -> dCMP + oxidized thioredoxin + H2O (poorly reduced); CTP + reduced thioredoxin -> dCTP + oxidized thioredoxin + H2O; GDP + reduced thioredoxin -> dGDP + oxidized thioredoxin + H2O (poorly reduced); GTP + reduced thioredoxin -> dGTP + oxidized thioredoxin + H2O; ribonucleoside triphosphate + reduced thioredoxin <=> 2'-deoxyribonucleoside triphosphate + oxidized thioredoxin + H2O; UDP + reduced thioredoxin -> dUDP + oxidized thioredoxin + H2O (poorly reduced); UTP + reduced thioredoxin -> dUTP + oxidized thioredoxin + H2O
Cofactors: 5,6-dimethylbenzimidazolycobamide; coenzyme B12; dihydrolipoate
Activators (+): dATP; dGTP (specific activator for ATP reduction); NADPH (stimulates reductase activity in crude extracts)
Inhibitors (-): dTTP (inhibits ATP reduction); Mg2+ (strongly inhibitory in absence of ATP)
KM: 1.7 mM for CTP; 2.3 mM for ATP; 9.5 mM for CTP (without ATP)
Specific activity: 576 µmol/min/mg
Molecular weight: 110000 Da (sedimentation equilibrium analysis)
Storage: -20°C, crude extracts relatively unstable, most of the activity disappears within a few weeks; 0-4°C, acetone and hydroxylapatite fractions are quite stable, at least 70-80% of their activities remain after 3 months; 0-4°C, crude extracts relatively unstable, most of the activity disappears within a few weeks

Sando, G.N.; Hogenkamp, H.P.C. Ribonucleotide reductase from Thermus X-1, a thermophilic organism (1973), Biochemistry, 12, 3316-3322.
Organisms: Lactobacillus leichmannii, Thermus aquaticus, Thermus aquaticus YT-1, Thermus sp., Thermus sp. X-1
Protein: X-1 [Thermus sp., Thermus sp. X-1]
Natural substrates and products: ribonucleoside triphosphate + reduced thioredoxin + H2O <=> 2'-deoxyribonucleoside triphosphate + oxidized thioredoxin + H2O [Thermus aquaticus, Thermus sp., Lactobacillus leichmannii, Thermus aquaticus YT-1]
Substrates and products: ADP + reduced thioredoxin -> dADP + oxidized thioredoxin + H2O [Thermus sp., Lactobacillus leichmannii]; ATP + reduced thioredoxin -> dATP + oxidized thioredoxin + H2O [Thermus sp., Lactobacillus leichmannii, Thermus sp. X-1]; CDP + reduced thioredoxin -> dCDP + oxidized thioredoxin + H2O [Thermus sp., Lactobacillus leichmannii]; CMP + reduced thioredoxin -> dCMP + oxidized thioredoxin + H2O [Thermus sp., Lactobacillus leichmannii]; CTP + reduced thioredoxin -> dCTP + oxidized thioredoxin + H2O [Thermus sp., Lactobacillus leichmannii, Thermus sp. X-1]; GDP + reduced thioredoxin -> dGDP + oxidized thioredoxin + H2O [Thermus sp., Lactobacillus leichmannii]; GTP + reduced thioredoxin -> dGTP + oxidized thioredoxin + H2O [Thermus sp., Lactobacillus leichmannii, Thermus sp. X-1]; IDP + reduced thioredoxin -> dIDP + oxidized thioredoxin [Thermus sp.]; ITP + reduced thioredoxin -> dITP + oxidized thioredoxin [Thermus sp.]; GMP and AMP are no substrates [Thermus sp., Thermus sp. X-1]; ribonucleoside triphosphate + reduced thioredoxin <=> 2'-deoxyribonucleoside triphosphate + oxidized thioredoxin + H2O [Thermus aquaticus, Thermus sp., Lactobacillus leichmannii, Thermus sp. X-1, Thermus aquaticus YT-1]; UDP + reduced thioredoxin -> dUDP + oxidized thioredoxin + H2O [Thermus sp., Lactobacillus leichmannii]; UMP + reduced thioredoxin -> dUMP + oxidized thioredoxin + H2O [Thermus sp.]; UTP + reduced thioredoxin -> dUTP + oxidized thioredoxin + H2O [Thermus sp., Lactobacillus leichmannii]
Cofactors: coenzyme B12 (adenosylcobalamin) [Lactobacillus leichmannii]
Metals and ions: Mg2+ (stimulates enzyme activity) [Thermus sp.]; Mn2+ (stimulates enzyme activity) [Thermus sp.]
Activators (+): 5'-deoxy-5'-adenosylcobalamin [Thermus sp.]
KM: 0.29 mM for GTP (at 37°C) [Thermus sp.]; 0.32 mM for CTP (at 37°C) [Thermus sp.]; 0.99 mM for GTP (at 70°C) [Thermus sp.]; 1 mM for ATP (at 70°C) [Thermus sp.]; 1.4 mM for CTP (at 70°C) [Thermus sp.]
Subunits: monomer [Lactobacillus leichmannii]
Molecular weight: 80000 Da (gel filtration) [Thermus sp.]
pH optimum: 7.8-8.4 [Thermus sp.]
Temperature optimum: 50 °C [Lactobacillus leichmannii]; 70 °C [Thermus sp.]
Temperature range: 20-60 °C [Lactobacillus leichmannii]; 20-80 °C [Thermus sp.]
Storage: 20°C, 0.03 M dimethylglutarate buffer, pH 7.2, remains fully active on storage for 24 h [Thermus sp.]
Purification: partially [Thermus sp.]

Chen, A.K.; Bhan, A.; Hopper, S.; Abrams, R.; Franzen, J.S. Substrate and effector binding to ribonucleoside triphosphate reductase of Lactobacillus leichmannii (1974), Biochemistry, 13, 654-661.
Organisms: Lactobacillus leichmannii
Protein: strain ATCC 7630
Natural substrates and products: 2'-deoxyribonucleoside triphosphate + oxidized thioredoxin + H2O <=> ribonucleoside triphosphate + reduced thioredoxin; ribonucleoside triphosphate + reduced thioredoxin + H2O <=> 2'-deoxyribonucleoside triphosphate + oxidized thioredoxin + H2O
Substrates and products: ribonucleoside triphosphate + reduced thioredoxin <=> 2'-deoxyribonucleoside triphosphate + oxidized thioredoxin + H2O
Cofactors: coenzyme B12
Activators (+): dATP (stimulation of CTP reduction); dCTP (stimulation of UTP reduction); dGTP (stimulation of ATP reduction); dTTP (stimulation of GTP reduction)
Specific activity: 16 µmol/min/mg
Subunits: monomer (1 * 78400, SDS-PAGE)
Molecular weight: 69300 Da (enzyme in 6 M guanidine-HCl, 0.1 M dithiothreitol, equilibrium ultracentrifugation); 72500 Da (native enzyme in 0.1 M glycine buffer, pH 9.1, equilibrium ultracentrifugation); 72600 Da (maleated enzyme in 0.05 M phosphate buffer, equilibrium ultracentrifugation); 74500 Da (enzyme in 6 M guanidine-HCl, 0.1 M dithiothreitol, heated for 20 min at 60°C, equilibrium ultracentrifugation); 75300 Da (native enzyme in 0.05 M phosphate buffer, pH 7.0, sedimentation equilibrium method); 76000 Da (gel filtration); 78400 Da (SDS-PAGE)
Storage: -65°C, no detectable loss of enzyme has been observed during several years of storage of packed bacteria

Hamilton, F.D.; J. Biol. Chem. 249, 4428-4434 (1974) Ribonucleotide reductase from Euglena gracilis. A 5-deoxyadenoslycobalamin-dependent enzyme
Organisms: Escherichia coli, Euglena gracilis, Euglena gracilis Z, Lactobacillus leichmannii
Natural substrates and products: ribonucleoside triphosphate + reduced thioredoxin + H2O <=> 2'-deoxyribonucleoside triphosphate + oxidized thioredoxin + H2O [Escherichia coli, Euglena gracilis, Lactobacillus leichmannii]
Substrates and products: ADP + reduced thioredoxin -> dADP + oxidized thioredoxin + H2O [Escherichia coli, Lactobacillus leichmannii]; ATP + reduced thioredoxin -> dATP + oxidized thioredoxin + H2O [Euglena gracilis, Lactobacillus leichmannii, Euglena gracilis Z]; CDP + reduced thioredoxin -> dCDP + oxidized thioredoxin + H2O [Escherichia coli, Lactobacillus leichmannii]; CTP + reduced thioredoxin -> dCTP + oxidized thioredoxin + H2O [Euglena gracilis, Lactobacillus leichmannii, Euglena gracilis Z]; GTP + reduced thioredoxin -> dGTP + oxidized thioredoxin + H2O [Euglena gracilis, Lactobacillus leichmannii, Euglena gracilis Z]; ribonucleoside triphosphate + reduced thioredoxin <=> 2'-deoxyribonucleoside triphosphate + oxidized thioredoxin + H2O [Escherichia coli, Euglena gracilis, Lactobacillus leichmannii, Euglena gracilis Z]; UTP + reduced thioredoxin -> dUTP + oxidized thioredoxin + H2O [Euglena gracilis, Lactobacillus leichmannii, Euglena gracilis Z]
Cofactors: NADPH (can utilize NADPH as hydrogen donor for ribonucleotide reduction) [Euglena gracilis]
Metals and ions: Mg2+ [Escherichia coli]; Mg2+ (can stimulate the reaction) [Euglena gracilis]
Activators (+): 5'-deoxyadenosylcobalamin [Euglena gracilis, Lactobacillus leichmannii]; ATP (stimulates CTP reduction) [Euglena gracilis]; dATP (specific activator for CTP reduction) [Euglena gracilis, Lactobacillus leichmannii]; dCTP [Euglena gracilis, Lactobacillus leichmannii]; dGTP [Euglena gracilis, Lactobacillus leichmannii]; dTTP [Euglena gracilis, Lactobacillus leichmannii]
Inhibitors (-): dTTP (inhibits CTP, ATP and GTP reduction, reduction of UTP is unaffected by deoxyribonucleotides) [Euglena gracilis]; dTTP [Lactobacillus leichmannii]
KM: 0.09 mM for CTP (in presence of dATP) [Euglena gracilis]; 0.15 mM for CTP (in presence of dTTP) [Euglena gracilis]; 0.25 mM for ATP (in presence of dTTP) [Euglena gracilis]; 0.44 mM for ATP [Euglena gracilis]
Specific activity: 0.167 µmol/min/mg [Euglena gracilis]
Subunits: tetramer (4 * 100000, SDS-PAGE) [Euglena gracilis]
Molecular weight: 100000 Da (4 * 100000, SDS-PAGE) [Euglena gracilis]; 140000-150000 Da [Euglena gracilis]; 240000-278000 Da [Escherichia coli]; 440000 Da (gel filtration) [Euglena gracilis]

Blakley, R.L.; Methods Enzymol. 51, 246-259 (1978) Ribonucleoside triphosphate reductase from Lactobacillus leichmannii
Organisms: Astasia sp., Euglena sp., Clostridium sp., Corynebacterium sp., Pseudomonas sp., Rhizobium sp., Lactobacillus leichmannii
Protein: euglenoid flagellate [Astasia sp., Euglena sp.]; strain ATCC 4797 [Lactobacillus leichmannii]
Natural substrates and products: ribonucleoside triphosphate + reduced thioredoxin + H2O <=> 2'-deoxyribonucleoside triphosphate + oxidized thioredoxin + H2O [Pseudomonas sp., Corynebacterium sp., Clostridium sp., Rhizobium sp., Euglena sp., Lactobacillus leichmannii, Astasia sp.]
Substrates and products: ATP + reduced thioredoxin -> dATP + oxidized thioredoxin + H2O [Lactobacillus leichmannii]; ribonucleoside triphosphate + dihydrolipoate -> 2'-deoxyribonucleoside triphosphate + lipoate + H2O [Lactobacillus leichmannii]; ribonucleoside triphosphate + dithioerythritol -> 2'-deoxyribonucleoside triphosphate + ? + H2O [Lactobacillus leichmannii]; ribonucleoside triphosphate + dithiothreitol -> 2'-deoxyribonucleoside triphosphate + ? + H2O [Lactobacillus leichmannii]; ribonucleoside triphosphate + reduced thioredoxin <=> 2'-deoxyribonucleoside triphosphate + oxidized thioredoxin + H2O [Pseudomonas sp., Corynebacterium sp., Clostridium sp., Rhizobium sp., Euglena sp., Lactobacillus leichmannii, Astasia sp.]; ribonucleoside triphosphate + reduced thioredoxin -> deoxyribonucleoside triphosphate + oxidized thioredoxin + H2O [Pseudomonas sp., Corynebacterium sp., Clostridium sp., Rhizobium sp., Euglena sp., Lactobacillus leichmannii, Astasia sp.]
Cofactors: Coalpha-(aden-9-yl)-Cobeta-adenosylcobamide [Lactobacillus leichmannii]; Coalpha-(benzimidazolyl)-Cobeta-adenosylcobamide [Lactobacillus leichmannii]; coenzyme B12 (adenosylcobalamin) [Pseudomonas sp., Corynebacterium sp., Clostridium sp., Rhizobium sp., Euglena sp., Lactobacillus leichmannii, Astasia sp.]
Metals and ions: Cs+ (activating effect) [Lactobacillus leichmannii]; K+ (activating effect) [Lactobacillus leichmannii]; Li+ (activating effect) [Lactobacillus leichmannii]; Na+ (activating effect) [Lactobacillus leichmannii]; NH4+ (activating effect) [Lactobacillus leichmannii]; Rb+ (activating effect) [Lactobacillus leichmannii]
Activators (+): dATP (specific activator for CTP reduction) [Lactobacillus leichmannii]; dCTP (specific activator for UTP reduction) [Lactobacillus leichmannii]; dGTP (specific activator for ATP reduction) [Lactobacillus leichmannii]; dTTP (specific activator for ITP reduction) [Lactobacillus leichmannii]
Inhibitors (-): 2'-deoxyadenosylcobalamin [Lactobacillus leichmannii]; 3-isoadenosylcobalamin [Lactobacillus leichmannii]; adenosylcobalamin [Lactobacillus leichmannii]; isopropylideneadenosylcobalamin [Lactobacillus leichmannii]; nebularylcobalamin [Lactobacillus leichmannii]; tubercidylcobalamin [Lactobacillus leichmannii]
KM: 0.0003 mM for adenosylcobalamin (presence of 1.0 mM CTP and 1 mM dATP) [Lactobacillus leichmannii]; 0.00045 mM for adenosylcobalamin (presence of 0.1 mM CTP and 1 mM dATP) [Lactobacillus leichmannii]; 0.0055 mM for adenosylcobalamin (presence of 2 mM CTP without activator) [Lactobacillus leichmannii]; 0.13 mM for CTP (presence of 1 mM dATP) [Lactobacillus leichmannii]; 0.22 mM for ATP (presence of 1 mM dGTP) [Lactobacillus leichmannii]
Specific activity: 2.82 µmol/min/mg [Lactobacillus leichmannii]
Subunits: monomer [Lactobacillus leichmannii]
Molecular weight: 76000 Da [Lactobacillus leichmannii]
Stability: fairly stable under conditions of storage, losing only about 23% of its activity in 15 months [Lactobacillus leichmannii]
Storage: -100°C, may be stored as frozen paste for at least 3 months without significant loss of activity [Lactobacillus leichmannii]

Gleason, F.K.; Frick, T.D. Adenosylcobalamin-dependent ribonucleotide reductase from the blue-green alga, Anabaena sp. Purification and partial characterization (1980), J. Biol. Chem., 255, 7728-7733.
Organisms: Anabaena sp., Anabaena sp. 7119, Escherichia coli, Lactobacillus leichmannii
Natural substrates and products: ribonucleoside triphosphate + reduced thioredoxin + H2O <=> 2'-deoxyribonucleoside triphosphate + oxidized thioredoxin + H2O [Escherichia coli, Anabaena sp., Lactobacillus leichmannii]
Substrates and products: ATP + reduced thioredoxin -> dATP + oxidized thioredoxin + H2O [Anabaena sp., Lactobacillus leichmannii]; CTP + reduced thioredoxin -> dCTP + oxidized thioredoxin + H2O [Anabaena sp., Lactobacillus leichmannii]; GTP + reduced thioredoxin -> dGTP + oxidized thioredoxin + H2O [Anabaena sp., Lactobacillus leichmannii]; ribonucleoside triphosphate + 2-hydroxyethyl disulfide -> 2'-deoxyribonucleoside triphosphate + 2-mercaptoethanol + H2O [Anabaena sp.]; ribonucleoside triphosphate + dihydrolipoate -> 2'-deoxyribonucleoside triphosphate + lipoate + H2O [Anabaena sp., Lactobacillus leichmannii, Anabaena sp. 7119]; ribonucleoside triphosphate + dithioerythritol -> 2'-deoxyribonucleoside triphosphate + ? + H2O [Anabaena sp., Lactobacillus leichmannii, Anabaena sp. 7119]; ribonucleoside triphosphate + dithiothreitol -> 2'-deoxyribonucleoside triphosphate + ? + H2O [Anabaena sp., Lactobacillus leichmannii, Anabaena sp. 7119]; ribonucleoside triphosphate + GSSG -> 2'-deoxyribonucleoside triphosphate + GSH + H2O [Anabaena sp., Anabaena sp. 7119]; ribonucleoside triphosphate + NADP+ -> 2'-deoxyribonucleoside triphosphate + NADPH + H2O [Anabaena sp.]; ribonucleoside triphosphate + reduced thioredoxin <=> 2'-deoxyribonucleoside triphosphate + oxidized thioredoxin + H2O [Escherichia coli, Anabaena sp., Lactobacillus leichmannii, Anabaena sp. 7119]; UTP + reduced thioredoxin -> dUTP + oxidized thioredoxin + H2O [Anabaena sp., Lactobacillus leichmannii]
Cofactors: coenzyme B12 (adenosylcobalamin) [Lactobacillus leichmannii]
Metals and ions: Ca2+ (absolutely dependent on) [Anabaena sp.]; Mg2+ (stabilized by) [Escherichia coli]
Activators (+): dATP (specific activator for CTP reduction) [Anabaena sp., Lactobacillus leichmannii]; dGTP (specific activator for ATP reduction) [Anabaena sp., Lactobacillus leichmannii]; dTTP [Lactobacillus leichmannii]; dTTP (specific activator for GTP reduction) [Anabaena sp.]
Inhibitors (-): K+ [Anabaena sp.]; Na+ [Anabaena sp.]
KM: 0.02 mM for CTP (presence of 0.05 mM dATP) [Anabaena sp.]
Specific activity: 77.25 µmol/min/mg [Anabaena sp.]
Subunits: dimer [Escherichia coli]; monomer [Lactobacillus leichmannii]; monomer (1 * 50000, SDS-PAGE) [Anabaena sp.]
Molecular weight: 50000 Da (1 * 50000, SDS-PAGE) [Anabaena sp.]; 72000 Da (gel filtration) [Anabaena sp.]; 76000 Da [Lactobacillus leichmannii]; 240000 Da [Escherichia coli]
pH optimum: 8 [Anabaena sp.]

Ashley, G.W.; Harris, G.; Stubbe, J. The mechanism of Lactobacillus leichmannii ribonucleotide reductase. Evidence for 3 carbon-hydrogen bond cleavage and a unique role for coenzyme B12 (1986), J. Biol. Chem., 261, 3958-3964.
Organisms: Lactobacillus leichmannii
Natural substrates and products: ribonucleoside triphosphate + reduced thioredoxin + H2O <=> 2'-deoxyribonucleoside triphosphate + oxidized thioredoxin + H2O
Substrates and products: ribonucleoside triphosphate + reduced thioredoxin <=> 2'-deoxyribonucleoside triphosphate + oxidized thioredoxin + H2O; UTP + reduced thioredoxin -> dUTP + oxidized thioredoxin + H2O
Cofactors: coenzyme B12 (adenosylcobalamin)

Halicky, P.; Kollarova, M.; Kois, P.; Zelinka, J. Immobilization of ribonucleotide reductase from Streptomyces aureofaciens (1989), Collect. Czech. Chem. Commun., 54, 2528-2541.
Organisms: Kitasatospora aureofaciens
Protein: industrial strain BMK
Natural substrates and products: ribonucleoside triphosphate + reduced thioredoxin + H2O <=> 2'-deoxyribonucleoside triphosphate + oxidized thioredoxin + H2O (key enzyme in the pathway of DNA biosynthesis in all organisms)
Substrates and products: ADP + reduced thioredoxin -> dADP + oxidized thioredoxin + H2O; ATP + reduced thioredoxin -> dATP + oxidized thioredoxin + H2O; CDP + reduced dithiothreitol <=> dCDP + oxidized dithiothreitol + H2O; CTP + reduced thioredoxin -> dCTP + oxidized thioredoxin + H2O; GTP + reduced thioredoxin -> dGTP + oxidized thioredoxin + H2O; ribonucleoside triphosphate + dithioerythritol -> 2'-deoxyribonucleoside triphosphate + ? + H2O; ribonucleoside triphosphate + reduced thioredoxin <=> 2'-deoxyribonucleoside triphosphate + oxidized thioredoxin + H2O; UTP + reduced thioredoxin -> dUTP + oxidized thioredoxin + H2O
Cofactors: coenzyme B12
Metals and ions: Ca2+ (markedly stimulates activity); Mg2+ (markedly stimulates activity)
Activators (+): dATP (specific activator for CTP reduction); dGTP (specific activator for ATP reduction)
KM: 0.01 mM for CTP (immobilized enzyme); 0.01 mM for UTP (immobilized enzyme); 0.015 mM for ATP (immobilized enzyme); 0.07 mM for ATP (in presence of effector dGTP); 0.08 mM for ADP (in presence of effector dGTP); 0.085 mM for CTP (presence of effector dATP); 0.09 mM for GTP (immobilized enzyme); 0.11 mM for CDP (presence of effector dATP)
Source tissue: mycelium
Subunits: monomer
pH optimum: 8-8.5
pH range: 6.4-9.6
Temperature optimum: 30 °C
Stability: immobilization stabilizes the enzyme substantially, compared with free enzyme, which has an inactivation half-life of less than 1 day, on immobilization the inactivation half-life is about 15 days

Booker, S.; Licht, S.; Broderick, J.; Stubbe, J. Coenzyme B12-dependent ribonucleotide reductase: evidence for the participation of five cysteine residues in ribonucleotide reduction (1994), Biochemistry, 33, 12676-12685.
Organisms: Lactobacillus leichmannii
Natural substrates and products: ribonucleoside triphosphate + reduced thioredoxin + H2O <=> 2'-deoxyribonucleoside triphosphate + oxidized thioredoxin + H2O
Substrates and products: ribonucleoside triphosphate + reduced thioredoxin <=> 2'-deoxyribonucleoside triphosphate + oxidized thioredoxin + H2O
Cofactors: coenzyme B12 (adenosylcobalamin)
Subunits: monomer
Molecular weight: 82000 Da
Cloning: cloning, sequencing and expression of the protein
Names used: RTPR

Jordan, A.; Torrents, E.; Jeanthon, C.; Eliasson, R.; Hellman, U.; Wernstedt, C.; Barbe, J.; Gibert, I.; Reichard, P. B12-dependent ribonucleotide reductases from deeply rooted eubacteria are structurally related to the aerobic enzyme from Escherichia coli (1997), Proc. Natl. Acad. Sci. USA, 94, 13487-13492.
Organisms: Archaeoglobus fulgidus, Deinococcus radiodurans, Deinococcus radiodurans R1 / ATCC 13939 / DSM 20539, Escherichia coli, Lactobacillus leichmannii, Methanocaldococcus jannaschii, Mycobacterium tuberculosis, Pyrococcus furiosus, Thermoplasma acidophilum, Thermotoga maritima, Thermotoga maritima MSB8 / DSM 3109 / ATCC 43589, Chloroflexus aurantiacus
Protein: J-10-fl (ATCC 29366) [Chloroflexus aurantiacus]
Natural substrates and products: ribonucleoside triphosphate + reduced thioredoxin + H2O <=> 2'-deoxyribonucleoside triphosphate + oxidized thioredoxin + H2O [Escherichia coli, Pyrococcus furiosus, Thermoplasma acidophilum, Mycobacterium tuberculosis, Methanocaldococcus jannaschii, Archaeoglobus fulgidus, Thermotoga maritima, Lactobacillus leichmannii, Chloroflexus aurantiacus, Deinococcus radiodurans, Deinococcus radiodurans R1 / ATCC 13939 / DSM 20539, Thermotoga maritima MSB8 / DSM 3109 / ATCC 43589]
Substrates and products: CDP + reduced thioredoxin -> dCDP + oxidized thioredoxin + H2O [Escherichia coli, Pyrococcus furiosus, Thermotoga maritima, Lactobacillus leichmannii, Deinococcus radiodurans, Deinococcus radiodurans R1 / ATCC 13939 / DSM 20539, Thermotoga maritima MSB8 / DSM 3109 / ATCC 43589]; CTP + reduced thioredoxin -> dCTP + oxidized thioredoxin + H2O [Thermotoga maritima, Lactobacillus leichmannii, Deinococcus radiodurans, Deinococcus radiodurans R1 / ATCC 13939 / DSM 20539, Thermotoga maritima MSB8 / DSM 3109 / ATCC 43589]; ribonucleoside triphosphate + reduced thioredoxin <=> 2'-deoxyribonucleoside triphosphate + oxidized thioredoxin + H2O [Escherichia coli, Pyrococcus furiosus, Thermoplasma acidophilum, Mycobacterium tuberculosis, Methanocaldococcus jannaschii, Archaeoglobus fulgidus, Thermotoga maritima, Lactobacillus leichmannii, Chloroflexus aurantiacus, Deinococcus radiodurans, Deinococcus radiodurans R1 / ATCC 13939 / DSM 20539, Thermotoga maritima MSB8 / DSM 3109 / ATCC 43589]
Cofactors: coenzyme B12 [Thermoplasma acidophilum, Mycobacterium tuberculosis]; coenzyme B12 (adenosylcobalamin) [Pyrococcus furiosus, Lactobacillus leichmannii]
Metals and ions: Ca2+ [Thermotoga maritima, Deinococcus radiodurans]; Mg2+ [Escherichia coli, Thermotoga maritima, Deinococcus radiodurans]
Activators (+): ATP [Deinococcus radiodurans]; ATP (stimulates CDP reduction) [Thermotoga maritima]; dATP [Thermotoga maritima, Lactobacillus leichmannii, Deinococcus radiodurans]
Inhibitors (-): dGTP (inhibits CDP reduction) [Deinococcus radiodurans, Thermotoga maritima]; dTTP (inhibits CDP reduction) [Deinococcus radiodurans, Thermotoga maritima]; dTTP [Lactobacillus leichmannii]
Molecular weight: 90000 Da [Pyrococcus furiosus]; 90000 Da (gel filtraton) [Thermotoga maritima]; 107000 Da (deduced amino acid sequence) [Deinococcus radiodurans]
Temperature optimum: 80-90 °C [Thermotoga maritima]
Cloning: cloned by PCR from peptide sequence information [Deinococcus radiodurans]; cloned by PCR from peptide sequence information, nrdj gene sequenced completely and expressed in Escherichia coli BL21(DE3) [Thermotoga maritima]

Tauer, A.; Benner, S.A. The B12-dependent ribonucleotide reductase from the archaebacterium Thermoplasma acidophila: an evolutionary solution to the ribonucleotide reductase conundrum (1997), Proc. Natl. Acad. Sci. USA, 94, 53-58.
Organisms: Anabaena sp., Escherichia coli, Halobacterium salinarum, Haloferax volcanii, Lactobacillus leichmannii, Mycobacterium tuberculosis, Thermus aquaticus, Thermus aquaticus X1, Homo sapiens, Thermoplasma acidophilum
Protein: human [Homo sapiens]; DSM 1728 [Thermoplasma acidophilum]
Natural substrates and products: ribonucleoside triphosphate + reduced thioredoxin + H2O <=> 2'-deoxyribonucleoside triphosphate + oxidized thioredoxin + H2O [Thermus aquaticus, Escherichia coli, Homo sapiens, Thermoplasma acidophilum, Mycobacterium tuberculosis, Haloferax volcanii, Anabaena sp., Lactobacillus leichmannii, Halobacterium salinarum, Thermus aquaticus X1]
Substrates and products: ribonucleoside triphosphate + reduced thioredoxin <=> 2'-deoxyribonucleoside triphosphate + oxidized thioredoxin + H2O [Thermus aquaticus, Escherichia coli, Homo sapiens, Thermoplasma acidophilum, Mycobacterium tuberculosis, Haloferax volcanii, Anabaena sp., Lactobacillus leichmannii, Halobacterium salinarum, Thermus aquaticus X1]
Cofactors: coenzyme B12 [Lactobacillus leichmannii, Mycobacterium tuberculosis, Thermoplasma acidophilum]
Activators (+): 5'-deoxyadenosylcobalamin [Lactobacillus leichmannii, Thermoplasma acidophilum]
Specific activity: 0.0018 µmol/min/mg [Thermoplasma acidophilum]
Molecular weight: 100000 Da (size exclusion chromatography, SDS-PAGE) [Thermoplasma acidophilum]
Temperature optimum: 55 °C [Thermoplasma acidophilum]
Cloning: chromosomal DNA containg RNR gene PCR amplified, gene cloned, completely sequenced and expressed in Escherichia coli [Thermoplasma acidophilum]

Jordan, A.; Torrents, E.; Sala, I.; Hellman, U.; Gibert, I.; Reichard, P.; J. Bacteriol. 181, 3974-3980 (1999) Ribonucleotide reduction in Pseudomonas species: simultaneous presence of active enzymes from different classes
Organisms: Brevundimonas diminuta, Brevundimonas vesicularis, Burkholderia cepacia, Deinococcus radiodurans, Delftia acidovorans, Escherichia coli, Hydrogenophaga flava, Mycobacterium tuberculosis, Paracoccus denitrificans, Pseudomonas aeruginosa, Pseudomonas putida, Pseudomonas sp., Ralstonia pickettii, Stenotrophomonas maltophilia, Stutzerimonas stutzeri, Xanthomonas campestris, Lactobacillus leichmannii
Protein: Lactobacillus leishmanii [Lactobacillus leichmannii]
Natural substrates and products: ribonucleoside triphosphate + reduced thioredoxin + H2O <=> 2'-deoxyribonucleoside triphosphate + oxidized thioredoxin + H2O [Paracoccus denitrificans, Escherichia coli, Pseudomonas aeruginosa, Pseudomonas sp., Pseudomonas putida, Stutzerimonas stutzeri, Mycobacterium tuberculosis, Xanthomonas campestris, Lactobacillus leichmannii, Burkholderia cepacia, Delftia acidovorans, Ralstonia pickettii, Brevundimonas diminuta, Brevundimonas vesicularis, Deinococcus radiodurans, Hydrogenophaga flava, Stenotrophomonas maltophilia]
Substrates and products: ribonucleoside triphosphate + reduced thioredoxin <=> 2'-deoxyribonucleoside triphosphate + oxidized thioredoxin + H2O [Paracoccus denitrificans, Escherichia coli, Pseudomonas aeruginosa, Pseudomonas sp., Pseudomonas putida, Stutzerimonas stutzeri, Mycobacterium tuberculosis, Xanthomonas campestris, Lactobacillus leichmannii, Burkholderia cepacia, Delftia acidovorans, Ralstonia pickettii, Brevundimonas diminuta, Brevundimonas vesicularis, Deinococcus radiodurans, Hydrogenophaga flava, Stenotrophomonas maltophilia]
Cofactors: coenzyme B12 [Mycobacterium tuberculosis]; coenzyme B12 (adenosylcobalamin) [Lactobacillus leichmannii, Pseudomonas sp., Stutzerimonas stutzeri]

Licht, S.S.; Booker, S.; Stubbe, J. Studies on the catalysis of carbon-cobalt bond homolysis by ribonucleoside triphosphate reductase: evidence for concerted carbon-cobalt bond homolysis and thiyl radical formation (1999), Biochemistry, 38, 1221-1233.
Organisms: Escherichia coli, Lactobacillus leichmannii
Natural substrates and products: ribonucleoside triphosphate + reduced thioredoxin + H2O <=> 2'-deoxyribonucleoside triphosphate + oxidized thioredoxin + H2O [Escherichia coli]; ribonucleoside triphosphate + reduced thioredoxin + H2O <=> 2'-deoxyribonucleoside triphosphate + oxidized thioredoxin + H2O (catalyzes the rate-determining step in DNA biosynthesis) [Lactobacillus leichmannii]
Substrates and products: GTP + reduced thioredoxin -> dGTP + oxidized thioredoxin + H2O [Lactobacillus leichmannii]; ribonucleoside triphosphate + reduced thioredoxin <=> 2'-deoxyribonucleoside triphosphate + oxidized thioredoxin + H2O [Escherichia coli, Lactobacillus leichmannii]
Cofactors: coenzyme B12 (adenosylcobalamin) [Lactobacillus leichmannii]
KM: 0.017 mM for dGTP [Lactobacillus leichmannii]; 0.06 mM for adenosylcobalamin [Lactobacillus leichmannii]
Names used: RNR [Lactobacillus leichmannii]; RTPR [Lactobacillus leichmannii]

Licht, S.S.; Lawrence, C.C.; Stubbe, J. Thermodynamic and kinetic studies on carbon-cobalt bond homolysis by ribonucleoside triphosphate reductase: The importance of entropy in catalysis (1999), Biochemistry, 38, 1234-1242.
Organisms: Lactobacillus leichmannii
Natural substrates and products: ribonucleoside triphosphate + reduced thioredoxin + H2O <=> 2'-deoxyribonucleoside triphosphate + oxidized thioredoxin + H2O
Substrates and products: ribonucleoside triphosphate + reduced thioredoxin <=> 2'-deoxyribonucleoside triphosphate + oxidized thioredoxin + H2O
Cofactors: coenzyme B12 (adenosylcobalamin)
Names used: RTPR

Suto, R.K.; Poppe, L.; Retey, J.; Finke, R.G. Ribonucleoside triphosphate reductase from Lactobacillus leichmannii: Kinetic evaluation of a series of adenosylcobalamin competitive inhibitors, [omega-(adenosin-5'-O-yl)alkyl]cobalamins, which mimic the post Co-C homolysis intermediate (1999), Bioorg. Chem., 27, 451-462.
Organisms: Lactobacillus leichmannii
Natural substrates and products: ribonucleoside triphosphate + reduced thioredoxin + H2O <=> 2'-deoxyribonucleoside triphosphate + oxidized thioredoxin + H2O
Substrates and products: ribonucleoside triphosphate + reduced thioredoxin <=> 2'-deoxyribonucleoside triphosphate + oxidized thioredoxin + H2O
Cofactors: coenzyme B12 (adenosylcobalamin)
Activators (+): 5'-deoxyadenosylcobalamin
Inhibitors (-): cob(II)alamin; cyanocobalamin; [3-(adenosin-5'-O-yl)propyl]cobalamin; [4-(adenosin-5'-O-yl)butyl]cobalamin; [5-(adenosin-5'-O-yl)pentyl]cobalamin; [6-(adenosin-5'-O-yl)hexyl]cobalamin; [7-(adenosin-5'-O-yl)heptyl]cobalamin; [omega-(adenosin-5'-O-yl)alkyl]cobalamin
Ki: 0.0077 mM for [5-(adenosin-5'-O-yl)pentyl]cobalamin; 0.0128 mM for [7-(adenosin-5'-O-yl)heptyl]cobalamin; 0.0143 mM for cob(II)alamin (+ adenosine); 0.0189 mM for [4-(adenosin-5'-O-yl)butyl]cobalamin; 0.0208 mM for cob(II)alamin; 0.0246 mM for [6-(adenosin-5'-O-yl)hexyl]cobalamin; 0.0426 mM for cyanocobalamin; 0.0558 mM for [3-(adenosin-5'-O-yl)propyl]cobalamin
Cloning: overexpressed in Escherichia coli
Purification: from overexpressing Escherichia coli cells
Names used: RTPR